# L20_leader regulon

Organism: Clostridium beijerincki NCIMB 8052
Source: RegPrecise 3
Regulator type: RNA regulatory element
Size: 3 genes in 1 operons
Method: comparative genomics reconstruction; positions are relative to the first gene's start codon

Regulated operons:
- infC-rpmI-rplT. Element: ATGTTAAGAAGAAAC... at -104 (score 42.8). Genes: infC (Cbei_1569): Translation initiation factor 3; rpmI (Cbei_1570): LSU ribosomal protein L35p; rplT (Cbei_1571): LSU ribosomal protein L20p.

Biological process: Ribosome biogenesis
Regulator family: RF00558
Regulog: L20_leader - Clostridiaceae
